Organism: Bacillus cereus (strain ZK / E33L)

Sub-pathway: L-asparagine from L-aspartate (ammonia route)
Step 1 of 1: Aspartate--ammonia ligase, gene asnA (BCE33L1620), UniProt Q63D03, EC 6.3.1.1
  L-aspartate + NH4(+) + ATP = L-asparagine + AMP + diphosphate + H(+) [RHEA:11372]
  Location: Cytoplasm
  Evidence for the pathway: by sequence model

Pathway: L-asparagine biosynthesis (amino-acid biosynthesis) in Bacillus cereus (strain ZK / E33L).
